Transport reactions in Haemonchus contortus (part 13 of 17)
Subsystem of Haecon_GEMv05, a genome-scale metabolic model of Haemonchus contortus. It holds 3575 reactions and 234 genes.

2669. Transport of IleProLys, Extracellular (MAR10843)
   H+ [extracellular] + Isolecyl-Prolyl-Lysine [extracellular] <=> H+ [cytosol] + Isolecyl-Prolyl-Lysine [cytosol]
   Genes: V3C99_005060

2670. Transport of IleSerArg, Extracellular (MAR10844)
   H+ [extracellular] + Isolecyl-Seryl-Arginine [extracellular] <=> H+ [cytosol] + Isolecyl-Seryl-Arginine [cytosol]
   Genes: V3C99_005060

2671. Transport of IleTrpTyr, Extracellular (MAR10845)
   H+ [extracellular] + Isolecyl-Tryptophanyl-Tyrosine [extracellular] <=> H+ [cytosol] + Isolecyl-Tryptophanyl-Tyrosine [cytosol]
   Genes: V3C99_005060

2672. Transport of LeuAlaArg, Extracellular (MAR10846)
   H+ [extracellular] + Leucyl-Alanyl-Arginine [extracellular] <=> H+ [cytosol] + Leucyl-Alanyl-Arginine [cytosol]
   Genes: V3C99_005060

2673. Transport of LeuAsnAsp, Extracellular (MAR10847)
   H+ [extracellular] + Leucyl-Asparaginyl-Aspartate [extracellular] <=> H+ [cytosol] + Leucyl-Asparaginyl-Aspartate [cytosol]
   Genes: V3C99_005060

2674. Transport of LeuAspLys, Extracellular (MAR10848)
   H+ [extracellular] + Leucyl-Aspartyl-Lysine [extracellular] <=> H+ [cytosol] + Leucyl-Aspartyl-Lysine [cytosol]
   Genes: V3C99_005060

2675. Transport of LeuLeuTrp, Extracellular (MAR10849)
   H+ [extracellular] + Leucyl-Leucyl-Tryptophan [extracellular] <=> H+ [cytosol] + Leucyl-Leucyl-Tryptophan [cytosol]
   Genes: V3C99_005060

2676. Transport of LeuPro, Extracellular (MAR10850)
   H+ [extracellular] + Leucyl-Proline [extracellular] <=> H+ [cytosol] + Leucyl-Proline [cytosol]
   Genes: V3C99_005060

2677. Transport of LeuProArg, Extracellular (MAR10851)
   H+ [extracellular] + Leucyl-Prolyl-Arginine [extracellular] <=> H+ [cytosol] + Leucyl-Prolyl-Arginine [cytosol]
   Genes: V3C99_005060

2678. Transport of LeuSerTrp, Extracellular (MAR10852)
   H+ [extracellular] + Leucyl-Seryl-Tryptophan [extracellular] <=> H+ [cytosol] + Leucyl-Seryl-Tryptophan [cytosol]
   Genes: V3C99_005060

2679. Transport of LeuTrp, Extracellular (MAR10853)
   H+ [extracellular] + Leucyl-Tryptophan [extracellular] <=> H+ [cytosol] + Leucyl-Tryptophan [cytosol]
   Genes: V3C99_005060

2680. Transport of LeuTrpArg, Extracellular (MAR10854)
   H+ [extracellular] + Leucyl-Tryptophanyl-Arginine [extracellular] <=> H+ [cytosol] + Leucyl-Tryptophanyl-Arginine [cytosol]
   Genes: V3C99_005060

2681. Transport of Leutyrtyr, Extracellular (MAR10855)
   H+ [extracellular] + Leucyl-Tyrosyl-Tyrosine [extracellular] <=> H+ [cytosol] + Leucyl-Tyrosyl-Tyrosine [cytosol]
   Genes: V3C99_005060

2682. Transport of LeuVal, Extracellular (MAR10856)
   H+ [extracellular] + Leucyl-Valine [extracellular] <=> H+ [cytosol] + Leucyl-Valine [cytosol]
   Genes: V3C99_005060

2683. Transport of LysArgLeu, Extracellular (MAR10857)
   H+ [extracellular] + Lysyl-Arginyl-Leucine [extracellular] <=> H+ [cytosol] + Lysyl-Arginyl-Leucine [cytosol]
   Genes: V3C99_005060

2684. Transport of LysCysHis, Extracellular (MAR10858)
   H+ [extracellular] + Lysyl-Cysteinyl-Histidine [extracellular] <=> H+ [cytosol] + Lysyl-Cysteinyl-Histidine [cytosol]
   Genes: V3C99_005060

2685. Transport of LysGlnPhe, Extracellular (MAR10859)
   H+ [extracellular] + Lysyl-Glutaminyl-Phenylalanine [extracellular] <=> H+ [cytosol] + Lysyl-Glutaminyl-Phenylalanine [cytosol]
   Genes: V3C99_005060

2686. Transport of LysGluGlu, Extracellular (MAR10860)
   H+ [extracellular] + Lysyl-Glutamyl-Glutamate [extracellular] <=> H+ [cytosol] + Lysyl-Glutamyl-Glutamate [cytosol]
   Genes: V3C99_005060

2687. Transport of LysLysLys, Extracellular (MAR10861)
   H+ [extracellular] + Lysyl-Lysyl-Lysine [extracellular] <=> H+ [cytosol] + Lysyl-Lysyl-Lysine [cytosol]
   Genes: V3C99_005060

2688. Transport of LysPheIle, Extracellular (MAR10862)
   H+ [extracellular] + Lysyl-Phenylalanyl-Isoleucine [extracellular] <=> H+ [cytosol] + Lysyl-Phenylalanyl-Isoleucine [cytosol]
   Genes: V3C99_005060

2689. Transport of LysTrpArg, Extracellular (MAR10863)
   H+ [extracellular] + Lysyl-Tryptophanyl-Arginine [extracellular] <=> H+ [cytosol] + Lysyl-Tryptophanyl-Arginine [cytosol]
   Genes: V3C99_005060

2690. Transport of LysTyrIle, Extracellular (MAR10864)
   H+ [extracellular] + Lysyl-Tyrosyl-Isoleucine [extracellular] <=> H+ [cytosol] + Lysyl-Tyrosyl-Isoleucine [cytosol]
   Genes: V3C99_005060

2691. Transport of LysValPhe, Extracellular (MAR10865)
   H+ [extracellular] + Lysyl-Valyl-Phenylalanine [extracellular] <=> H+ [cytosol] + Lysyl-Valyl-Phenylalanine [cytosol]
   Genes: V3C99_005060

2692. Transport of LysValTrp, Extracellular (MAR10866)
   H+ [extracellular] + Lysyl-Valyl-Tryptophan [extracellular] <=> H+ [cytosol] + Lysyl-Valyl-Tryptophan [cytosol]
   Genes: V3C99_005060

2693. Transport of MetArgLeu, Extracellular (MAR10867)
   H+ [extracellular] + Methionyl-Arginyl-Leucine [extracellular] <=> H+ [cytosol] + Methionyl-Arginyl-Leucine [cytosol]
   Genes: V3C99_005060

2694. Transport of MetAsnTyr, Extracellular (MAR10868)
   H+ [extracellular] + Methionyl-Asparaginyl-Tyrosine [extracellular] <=> H+ [cytosol] + Methionyl-Asparaginyl-Tyrosine [cytosol]
   Genes: V3C99_005060

2695. Transport of MetGlnTyr, Extracellular (MAR10869)
   H+ [extracellular] + Methionyl-Glutaminyl-Tyrosine [extracellular] <=> H+ [cytosol] + Methionyl-Glutaminyl-Tyrosine [cytosol]
   Genes: V3C99_005060

2696. Transport of MetGlyArg, Extracellular (MAR10870)
   H+ [extracellular] + Methionyl-Glycyl-Arginine [extracellular] <=> H+ [cytosol] + Methionyl-Glycyl-Arginine [cytosol]
   Genes: V3C99_005060

2697. Transport of MetHisLys, Extracellular (MAR10871)
   H+ [extracellular] + Methionyl-Histidyl-Lysine [extracellular] <=> H+ [cytosol] + Methionyl-Histidyl-Lysine [cytosol]
   Genes: V3C99_005060

2698. Transport of MetMetIle, Extracellular (MAR10872)
   H+ [extracellular] + Methionyl-Methionyl-Isoleucine [extracellular] <=> H+ [cytosol] + Methionyl-Methionyl-Isoleucine [cytosol]
   Genes: V3C99_005060

2699. Transport of MetPheArg, Extracellular (MAR10873)
   H+ [extracellular] + Methionyl-Phenylalanyl-Arginine [extracellular] <=> H+ [cytosol] + Methionyl-Phenylalanyl-Arginine [cytosol]
   Genes: V3C99_005060

2700. Transport of MetTrpPhe, Extracellular (MAR10874)
   H+ [extracellular] + Methionyl-Tryptophanyl-Phenylalanine [extracellular] <=> H+ [cytosol] + Methionyl-Tryptophanyl-Phenylalanine [cytosol]
   Genes: V3C99_005060

2701. Transport of PheAsnMet, Extracellular (MAR10875)
   H+ [extracellular] + Phenylalanyl-Asparaginyl-Methionine [extracellular] <=> H+ [cytosol] + Phenylalanyl-Asparaginyl-Methionine [cytosol]
   Genes: V3C99_005060

2702. Transport of PheAsp, Extracellular (MAR10876)
   H+ [extracellular] + Phenylalanyl-Aspartate [extracellular] <=> H+ [cytosol] + Phenylalanyl-Aspartate [cytosol]
   Genes: V3C99_005060

2703. Transport of PheGlnPhe, Extracellular (MAR10877)
   H+ [extracellular] + Phenylalanyl-Glutaminyl-Phenylalanine [extracellular] <=> H+ [cytosol] + Phenylalanyl-Glutaminyl-Phenylalanine [cytosol]
   Genes: V3C99_005060

2704. Transport of PheLeu, Extracellular (MAR10878)
   H+ [extracellular] + Phenylalanyl-Leucine [extracellular] <=> H+ [cytosol] + Phenylalanyl-Leucine [cytosol]
   Genes: V3C99_005060

2705. Transport of PheLeuAsp, Extracellular (MAR10879)
   H+ [extracellular] + Phenylalanyl-Leucyl-Aspartate [extracellular] <=> H+ [cytosol] + Phenylalanyl-Leucyl-Aspartate [cytosol]
   Genes: V3C99_005060

2706. Transport of PheLeuHis, Extracellular (MAR10880)
   H+ [extracellular] + Phenylalanyl-Leucyl-Histidine [extracellular] <=> H+ [cytosol] + Phenylalanyl-Leucyl-Histidine [cytosol]
   Genes: V3C99_005060

2707. Transport of PheLysAla, Extracellular (MAR10881)
   H+ [extracellular] + Phenylalanyl-Lysyl-Alanine [extracellular] <=> H+ [cytosol] + Phenylalanyl-Lysyl-Alanine [cytosol]
   Genes: V3C99_005060

2708. Transport of PheLysPro, Extracellular (MAR10882)
   H+ [extracellular] + Phenylalanyl-Lysyl-Proline [extracellular] <=> H+ [cytosol] + Phenylalanyl-Lysyl-Proline [cytosol]
   Genes: V3C99_005060

2709. Transport of PhePhe, Extracellular (MAR10883)
   H+ [extracellular] + Phenylalanyl-Phenylalanine [extracellular] <=> H+ [cytosol] + Phenylalanyl-Phenylalanine [cytosol]
   Genes: V3C99_005060

2710. Transport of PhePheAsn, Extracellular (MAR10884)
   H+ [extracellular] + Phenylalanyl-Phenylalaninyl-Asparagine [extracellular] <=> H+ [cytosol] + Phenylalanyl-Phenylalaninyl-Asparagine [cytosol]
   Genes: V3C99_005060

2711. Transport of PhePheThr, Extracellular (MAR10885)
   H+ [extracellular] + Phenylalanyl-Phenylalaninyl-Threonine [extracellular] <=> H+ [cytosol] + Phenylalanyl-Phenylalaninyl-Threonine [cytosol]
   Genes: V3C99_005060

2712. Transport of PheProArg, Extracellular (MAR10886)
   H+ [extracellular] + Phenylalanyl-Prolyl-Arginine [extracellular] <=> H+ [cytosol] + Phenylalanyl-Prolyl-Arginine [cytosol]
   Genes: V3C99_005060

2713. Transport of PheSerTrp, Extracellular (MAR10887)
   H+ [extracellular] + Phenylalanyl-Seryl-Tryptophan [extracellular] <=> H+ [cytosol] + Phenylalanyl-Seryl-Tryptophan [cytosol]
   Genes: V3C99_005060

2714. Transport of PheThrLys, Extracellular (MAR10888)
   H+ [extracellular] + Phenylalanyl-Threonyl-Lysine [extracellular] <=> H+ [cytosol] + Phenylalanyl-Threonyl-Lysine [cytosol]
   Genes: V3C99_005060

2715. Transport of PheTrpLeu, Extracellular (MAR10889)
   H+ [extracellular] + Phenylalanyl-Tryptophanyl-Leucine [extracellular] <=> H+ [cytosol] + Phenylalanyl-Tryptophanyl-Leucine [cytosol]
   Genes: V3C99_005060

2716. Transport of Phetyr, Extracellular (MAR10890)
   H+ [extracellular] + Phenylalanyl-Tyrosine [extracellular] <=> H+ [cytosol] + Phenylalanyl-Tyrosine [cytosol]
   Genes: V3C99_005060

2717. Transport of PheTyrGln, Extracellular (MAR10891)
   H+ [extracellular] + Phenylalanyl-Tyrosinyl-Glutamine [extracellular] <=> H+ [cytosol] + Phenylalanyl-Tyrosinyl-Glutamine [cytosol]
   Genes: V3C99_005060

2718. Transport of PheTyrLys, Extracellular (MAR10892)
   H+ [extracellular] + Phenylalanyl-Tyrosinyl-Lysine [extracellular] <=> H+ [cytosol] + Phenylalanyl-Tyrosinyl-Lysine [cytosol]
   Genes: V3C99_005060

2719. Transport of ProArgAsp, Extracellular (MAR10893)
   H+ [extracellular] + Prolyl-Arginyl-Aspartate [extracellular] <=> H+ [cytosol] + Prolyl-Arginyl-Aspartate [cytosol]
   Genes: V3C99_005060

2720. Transport of ProArgCys, Extracellular (MAR10894)
   H+ [extracellular] + Prolyl-Arginyl-Cysteine [extracellular] <=> H+ [cytosol] + Prolyl-Arginyl-Cysteine [cytosol]
   Genes: V3C99_005060

2721. Transport of ProAsnCys, Extracellular (MAR10895)
   H+ [extracellular] + Prolyl-Asparaginyl-Cysteine [extracellular] <=> H+ [cytosol] + Prolyl-Asparaginyl-Cysteine [cytosol]
   Genes: V3C99_005060

2722. Transport of ProCys, Extracellular (MAR10896)
   H+ [extracellular] + Prolyl-Cysteine [extracellular] <=> H+ [cytosol] + Prolyl-Cysteine [cytosol]
   Genes: V3C99_005060

2723. Transport of ProGlnPro, Extracellular (MAR10897)
   H+ [extracellular] + Prolyl-Glutaminyl-Proline [extracellular] <=> H+ [cytosol] + Prolyl-Glutaminyl-Proline [cytosol]
   Genes: V3C99_005060

2724. Transport of ProGluLys, Extracellular (MAR10898)
   H+ [extracellular] + Prolyl-Glutamatsyl-Lysine [extracellular] <=> H+ [cytosol] + Prolyl-Glutamatsyl-Lysine [cytosol]
   Genes: V3C99_005060

2725. Transport of ProHis, Extracellular (MAR10899)
   H+ [extracellular] + Prolyl-Histidine [extracellular] <=> H+ [cytosol] + Prolyl-Histidine [cytosol]
   Genes: V3C99_005060

2726. Transport of ProHisTyr, Extracellular (MAR10900)
   H+ [extracellular] + Prolyl-Histidyl-Tyrosine [extracellular] <=> H+ [cytosol] + Prolyl-Histidyl-Tyrosine [cytosol]
   Genes: V3C99_005060

2727. Transport of ProLeuArg, Extracellular (MAR10901)
   H+ [extracellular] + Prolyl-Leucyl-Arginine [extracellular] <=> H+ [cytosol] + Prolyl-Leucyl-Arginine [cytosol]
   Genes: V3C99_005060

2728. Transport of ProLysPro, Extracellular (MAR10902)
   H+ [extracellular] + Prolyl-Lysyl-Proline [extracellular] <=> H+ [cytosol] + Prolyl-Lysyl-Proline [cytosol]
   Genes: V3C99_005060

2729. Transport of ProPhe, Extracellular (MAR10903)
   H+ [extracellular] + Prolyl-Phenylalanine [extracellular] <=> H+ [cytosol] + Prolyl-Phenylalanine [cytosol]
   Genes: V3C99_005060

2730. Transport of ProProArg, Extracellular (MAR10904)
   H+ [extracellular] + Prolyl-Prolyl-Arginine [extracellular] <=> H+ [cytosol] + Prolyl-Prolyl-Arginine [cytosol]
   Genes: V3C99_005060

2731. Transport of ProProPro, Extracellular (MAR10905)
   H+ [extracellular] + Prolyl-Prolyl-Proline [extracellular] <=> H+ [cytosol] + Prolyl-Prolyl-Proline [cytosol]
   Genes: V3C99_005060

2732. Transport of ProTrpLys, Extracellular (MAR10906)
   H+ [extracellular] + Prolyl-Tryptophanyl-Lysine [extracellular] <=> H+ [cytosol] + Prolyl-Tryptophanyl-Lysine [cytosol]
   Genes: V3C99_005060

2733. Transport of ProTrpThr, Extracellular (MAR10907)
   H+ [extracellular] + Prolyl-Tryptophanyl-Threonine [extracellular] <=> H+ [cytosol] + Prolyl-Tryptophanyl-Threonine [cytosol]
   Genes: V3C99_005060

2734. Transport of ProValGln, Extracellular (MAR10908)
   H+ [extracellular] + Prolyl-Valyl-Glutamine [extracellular] <=> H+ [cytosol] + Prolyl-Valyl-Glutamine [cytosol]
   Genes: V3C99_005060

2735. Transport of SerArgAla, Extracellular (MAR10909)
   H+ [extracellular] + Seryl-Arginyl-Alanine [extracellular] <=> H+ [cytosol] + Seryl-Arginyl-Alanine [cytosol]
   Genes: V3C99_005060

2736. Transport of SerArgTrp, Extracellular (MAR10910)
   H+ [extracellular] + Seryl-Arginyl-Tryptophan [extracellular] <=> H+ [cytosol] + Seryl-Arginyl-Tryptophan [cytosol]
   Genes: V3C99_005060

2737. Transport of SerCysArg, Extracellular (MAR10911)
   H+ [extracellular] + Seryl-Cysteinyl-Arginine [extracellular] <=> H+ [cytosol] + Seryl-Cysteinyl-Arginine [cytosol]
   Genes: V3C99_005060

2738. Transport of SerGlyGlu, Extracellular (MAR10912)
   H+ [extracellular] + Seryl-Glycyl-Glutamate [extracellular] <=> H+ [cytosol] + Seryl-Glycyl-Glutamate [cytosol]
   Genes: V3C99_005060

2739. Transport of SerLysHis, Extracellular (MAR10913)
   H+ [extracellular] + Seryl-Lysyl-Histidine [extracellular] <=> H+ [cytosol] + Seryl-Lysyl-Histidine [cytosol]
   Genes: V3C99_005060

2740. Transport of SerPheLys, Extracellular (MAR10914)
   H+ [extracellular] + Seryl-Phenylalanyl-Lysine [extracellular] <=> H+ [cytosol] + Seryl-Phenylalanyl-Lysine [cytosol]
   Genes: V3C99_005060

2741. Transport of SerTrpHis, Extracellular (MAR10915)
   H+ [extracellular] + Seryl-Tryptophanyl-Histidine [extracellular] <=> H+ [cytosol] + Seryl-Tryptophanyl-Histidine [cytosol]
   Genes: V3C99_005060

2742. Transport of ThrArgTyr, Extracellular (MAR10916)
   H+ [extracellular] + Threonyl-Arginyl-Tyrosine [extracellular] <=> H+ [cytosol] + Threonyl-Arginyl-Tyrosine [cytosol]
   Genes: V3C99_005060

2743. Transport of ThrAsnTyr, Extracellular (MAR10917)
   H+ [extracellular] + Threonyl-Asparaginyl-Tyrosine [extracellular] <=> H+ [cytosol] + Threonyl-Asparaginyl-Tyrosine [cytosol]
   Genes: V3C99_005060

2744. Transport of ThrGlnGlu, Extracellular (MAR10918)
   H+ [extracellular] + Threonyl-Glutaminyl-Glutamate [extracellular] <=> H+ [cytosol] + Threonyl-Glutaminyl-Glutamate [cytosol]
   Genes: V3C99_005060

2745. Transport of ThrGlnTyr, Extracellular (MAR10919)
   H+ [extracellular] + Threonyl-Glutaminyl-Tyrosine [extracellular] <=> H+ [cytosol] + Threonyl-Glutaminyl-Tyrosine [cytosol]
   Genes: V3C99_005060

2746. Transport of ThrHisHis, Extracellular (MAR10920)
   H+ [extracellular] + Threonyl-Histidinyl-Histidine [extracellular] <=> H+ [cytosol] + Threonyl-Histidinyl-Histidine [cytosol]
   Genes: V3C99_005060

2747. Transport of ThrIleArg, Extracellular (MAR10921)
   H+ [extracellular] + Threonyl-Isoleucyl-Arginine [extracellular] <=> H+ [cytosol] + Threonyl-Isoleucyl-Arginine [cytosol]
   Genes: V3C99_005060

2748. Transport of ThrMetArg, Extracellular (MAR10922)
   H+ [extracellular] + Threonyl-Methionyl-Arginine [extracellular] <=> H+ [cytosol] + Threonyl-Methionyl-Arginine [cytosol]
   Genes: V3C99_005060

2749. Transport of ThrPheArg, Extracellular (MAR10923)
   H+ [extracellular] + Threonyl-Phenylalanyl-Arginine [extracellular] <=> H+ [cytosol] + Threonyl-Phenylalanyl-Arginine [cytosol]
   Genes: V3C99_005060

2750. Transport of ThrSerArg, Extracellular (MAR10924)
   H+ [extracellular] + Threonyl-Seryl-Arginine [extracellular] <=> H+ [cytosol] + Threonyl-Seryl-Arginine [cytosol]
   Genes: V3C99_005060

2751. Transport of ThrThrArg, Extracellular (MAR10925)
   H+ [extracellular] + Threonyl-Threonyl-Arginine [extracellular] <=> H+ [cytosol] + Threonyl-Threonyl-Arginine [cytosol]
   Genes: V3C99_005060

2752. Transport of ThrTyrMet, Extracellular (MAR10926)
   H+ [extracellular] + Threonyl-Tyrosyl-Methionine [extracellular] <=> H+ [cytosol] + Threonyl-Tyrosyl-Methionine [cytosol]
   Genes: V3C99_005060

2753. Transport of TrpAlaPro, Extracellular (MAR10927)
   H+ [extracellular] + Tryptophanyl-Alanyl-Proline [extracellular] <=> H+ [cytosol] + Tryptophanyl-Alanyl-Proline [cytosol]
   Genes: V3C99_005060

2754. Transport of TrpArgAla, Extracellular (MAR10928)
   H+ [extracellular] + Tryptophanyl-Arginyl-Alanine [extracellular] <=> H+ [cytosol] + Tryptophanyl-Arginyl-Alanine [cytosol]
   Genes: V3C99_005060

2755. Transport of TrpAspAsp, Extracellular (MAR10929)
   H+ [extracellular] + Tryptophanyl-Aspartyl-Aspartate [extracellular] <=> H+ [cytosol] + Tryptophanyl-Aspartyl-Aspartate [cytosol]
   Genes: V3C99_005060

2756. Transport of TrpGlnGln, Extracellular (MAR10930)
   H+ [extracellular] + Tryptophanyl-Glutaminyl-Glutamine [extracellular] <=> H+ [cytosol] + Tryptophanyl-Glutaminyl-Glutamine [cytosol]
   Genes: V3C99_005060

2757. Transport of TrpGluGly, Extracellular (MAR10931)
   H+ [extracellular] + Tryptophanyl-Glutamyl-Glycine [extracellular] <=> H+ [cytosol] + Tryptophanyl-Glutamyl-Glycine [cytosol]
   Genes: V3C99_005060

2758. Transport of TrpGluLeu, Extracellular (MAR10932)
   H+ [extracellular] + Tryptophanyl-Glutamyl-Leucine [extracellular] <=> H+ [cytosol] + Tryptophanyl-Glutamyl-Leucine [cytosol]
   Genes: V3C99_005060

2759. Transport of TrpGluPro, Extracellular (MAR10933)
   H+ [extracellular] + Tryptophanyl-Glutamyl-Proline [extracellular] <=> H+ [cytosol] + Tryptophanyl-Glutamyl-Proline [cytosol]
   Genes: V3C99_005060

2760. Transport of TrpGluTyr, Extracellular (MAR10934)
   H+ [extracellular] + Tryptophanyl-Glutamyl-Tyrosine [extracellular] <=> H+ [cytosol] + Tryptophanyl-Glutamyl-Tyrosine [cytosol]
   Genes: V3C99_005060

2761. Transport of TrpGlyLeu, Extracellular (MAR10935)
   H+ [extracellular] + Tryptophanyl-Glycyl-Leucine [extracellular] <=> H+ [cytosol] + Tryptophanyl-Glycyl-Leucine [cytosol]
   Genes: V3C99_005060

2762. Transport of TrpGlyPhe, Extracellular (MAR10936)
   H+ [extracellular] + Tryptophanyl-Glycyl-Phenylalanine [extracellular] <=> H+ [cytosol] + Tryptophanyl-Glycyl-Phenylalanine [cytosol]
   Genes: V3C99_005060

2763. Transport of TrpGlyVal, Extracellular (MAR10937)
   H+ [extracellular] + Tryptophanyl-Glycyl-Valine [extracellular] <=> H+ [cytosol] + Tryptophanyl-Glycyl-Valine [cytosol]
   Genes: V3C99_005060

2764. Transport of TrpHisMet, Extracellular (MAR10938)
   H+ [extracellular] + Tryptophanyl-Histidyl-Methionine [extracellular] <=> H+ [cytosol] + Tryptophanyl-Histidyl-Methionine [cytosol]
   Genes: V3C99_005060

2765. Transport of TrpIleLys, Extracellular (MAR10939)
   H+ [extracellular] + Tryptophanyl-Isoleucyl-Lysine [extracellular] <=> H+ [cytosol] + Tryptophanyl-Isoleucyl-Lysine [cytosol]
   Genes: V3C99_005060

2766. Transport of TrpIleTrp, Extracellular (MAR10940)
   H+ [extracellular] + Tryptophanyl-Isoleucyl-Tryptophan [extracellular] <=> H+ [cytosol] + Tryptophanyl-Isoleucyl-Tryptophan [cytosol]
   Genes: V3C99_005060

2767. Transport of TrpLeuVal, Extracellular (MAR10941)
   H+ [extracellular] + Tryptophanyl-Leucyl-Valine [extracellular] <=> H+ [cytosol] + Tryptophanyl-Leucyl-Valine [cytosol]
   Genes: V3C99_005060

2768. Transport of TrpLys, Extracellular (MAR10942)
   H+ [extracellular] + Tryptophanyl-Lysine [extracellular] <=> H+ [cytosol] + Tryptophanyl-Lysine [cytosol]
   Genes: V3C99_005060

2769. Transport of TrpMetArg, Extracellular (MAR10943)
   H+ [extracellular] + Tryptophanyl-Methionyl-Arginine [extracellular] <=> H+ [cytosol] + Tryptophanyl-Methionyl-Arginine [cytosol]
   Genes: V3C99_005060

2770. Transport of TrpMetVal, Extracellular (MAR10944)
   H+ [extracellular] + Tryptophanyl-Methionyl-Valine [extracellular] <=> H+ [cytosol] + Tryptophanyl-Methionyl-Valine [cytosol]
   Genes: V3C99_005060

2771. Transport of TrpPhe, Extracellular (MAR10945)
   H+ [extracellular] + Tryptophanyl-Phenylalanine [extracellular] <=> H+ [cytosol] + Tryptophanyl-Phenylalanine [cytosol]
   Genes: V3C99_005060

2772. Transport of TrpProGly, Extracellular (MAR10946)
   H+ [extracellular] + Tryptophanyl-Prolyl-Glycine [extracellular] <=> H+ [cytosol] + Tryptophanyl-Prolyl-Glycine [cytosol]
   Genes: V3C99_005060

2773. Transport of TrpProLeu, Extracellular (MAR10947)
   H+ [extracellular] + Tryptophanyl-Prolyl-Leucine [extracellular] <=> H+ [cytosol] + Tryptophanyl-Prolyl-Leucine [cytosol]
   Genes: V3C99_005060

2774. Transport of TrpProVal, Extracellular (MAR10948)
   H+ [extracellular] + Tryptophanyl-Prolyl-Valine [extracellular] <=> H+ [cytosol] + Tryptophanyl-Prolyl-Valine [cytosol]
   Genes: V3C99_005060

2775. Transport of TrpSerTyr, Extracellular (MAR10949)
   H+ [extracellular] + Tryptophanyl-Seryl-Tyrosine [extracellular] <=> H+ [cytosol] + Tryptophanyl-Seryl-Tyrosine [cytosol]
   Genes: V3C99_005060

2776. Transport of TrpThrGlu, Extracellular (MAR10950)
   H+ [extracellular] + Tryptophanyl-Threonyl-Glutamate [extracellular] <=> H+ [cytosol] + Tryptophanyl-Threonyl-Glutamate [cytosol]
   Genes: V3C99_005060

2777. Transport of TrpThrIle, Extracellular (MAR10951)
   H+ [extracellular] + Tryptophanyl-Threonyl-Isoleucine [extracellular] <=> H+ [cytosol] + Tryptophanyl-Threonyl-Isoleucine [cytosol]
   Genes: V3C99_005060

2778. Transport of TrpThrTyr, Extracellular (MAR10952)
   H+ [extracellular] + Tryptophanyl-Threonyl-Tyrosine [extracellular] <=> H+ [cytosol] + Tryptophanyl-Threonyl-Tyrosine [cytosol]
   Genes: V3C99_005060

2779. Transport of TrpTyrGln, Extracellular (MAR10953)
   H+ [extracellular] + Tryptophanyl-Tyrosyl-Glutamine [extracellular] <=> H+ [cytosol] + Tryptophanyl-Tyrosyl-Glutamine [cytosol]
   Genes: V3C99_005060

2780. Transport of Trptyrtyr, Extracellular (MAR10954)
   H+ [extracellular] + Tryptophanyl-Tyrosyl-Tyrosine [extracellular] <=> H+ [cytosol] + Tryptophanyl-Tyrosyl-Tyrosine [cytosol]
   Genes: V3C99_005060

2781. Transport of TrpValAsp, Extracellular (MAR10955)
   H+ [extracellular] + Tryptophanyl-Valyl-Aspartate [extracellular] <=> H+ [cytosol] + Tryptophanyl-Valyl-Aspartate [cytosol]
   Genes: V3C99_005060

2782. Transport of TyrAla, Extracellular (MAR10956)
   H+ [extracellular] + Tyrosyl-Alanine [extracellular] <=> H+ [cytosol] + Tyrosyl-Alanine [cytosol]
   Genes: V3C99_005060

2783. Transport of TyrAlaPhe, Extracellular (MAR10957)
   H+ [extracellular] + Tyrosyl-Alaninyl-Phenylalanine [extracellular] <=> H+ [cytosol] + Tyrosyl-Alaninyl-Phenylalanine [cytosol]
   Genes: V3C99_005060

2784. Transport of TyrArgGlu, Extracellular (MAR10958)
   H+ [extracellular] + Tyrosyl-Arginyl-Glutamate [extracellular] <=> H+ [cytosol] + Tyrosyl-Arginyl-Glutamate [cytosol]
   Genes: V3C99_005060

2785. Transport of TyrArgSer, Extracellular (MAR10959)
   H+ [extracellular] + Tyrosyl-Arginyl-Serine [extracellular] <=> H+ [cytosol] + Tyrosyl-Arginyl-Serine [cytosol]
   Genes: V3C99_005060

2786. Transport of TyrAspArg, Extracellular (MAR10960)
   H+ [extracellular] + Tyrosyl-Aspartyl-Arginine [extracellular] <=> H+ [cytosol] + Tyrosyl-Aspartyl-Arginine [cytosol]
   Genes: V3C99_005060

2787. Transport of TyrCysGly, Extracellular (MAR10961)
   H+ [extracellular] + Tyrosyl-Cysteinyl-Glycine [extracellular] <=> H+ [cytosol] + Tyrosyl-Cysteinyl-Glycine [cytosol]
   Genes: V3C99_005060

2788. Transport of TyrCysThr, Extracellular (MAR10962)
   H+ [extracellular] + Tyrosyl-Cysteinyl-Threonine [extracellular] <=> H+ [cytosol] + Tyrosyl-Cysteinyl-Threonine [cytosol]
   Genes: V3C99_005060

2789. Transport of TyrGlu, Extracellular (MAR10963)
   H+ [extracellular] + Tyrosyl-Glutamate [extracellular] <=> H+ [cytosol] + Tyrosyl-Glutamate [cytosol]
   Genes: V3C99_005060

2790. Transport of TyrLeuArg, Extracellular (MAR10964)
   H+ [extracellular] + Tyrosyl-Leucyl-Arginine [extracellular] <=> H+ [cytosol] + Tyrosyl-Leucyl-Arginine [cytosol]
   Genes: V3C99_005060

2791. Transport of TyrPheTyr, Extracellular (MAR10965)
   H+ [extracellular] + Tyrosyl-Phenylalanyl-Tyrosine [extracellular] <=> H+ [cytosol] + Tyrosyl-Phenylalanyl-Tyrosine [cytosol]
   Genes: V3C99_005060

2792. Transport of TyrThr, Extracellular (MAR10966)
   H+ [extracellular] + Tyrosyl-Threonine [extracellular] <=> H+ [cytosol] + Tyrosyl-Threonine [cytosol]
   Genes: V3C99_005060

2793. Transport of TyrTrpPhe, Extracellular (MAR10967)
   H+ [extracellular] + Tyrosyl-Tryptophanyl-Phenylalanine [extracellular] <=> H+ [cytosol] + Tyrosyl-Tryptophanyl-Phenylalanine [cytosol]
   Genes: V3C99_005060

2794. Transport of Tyrtyr, Extracellular (MAR10968)
   H+ [extracellular] + Tyrosyl-Tyrosine [extracellular] <=> H+ [cytosol] + Tyrosyl-Tyrosine [cytosol]
   Genes: V3C99_005060

2795. Transport of TyrValMet, Extracellular (MAR10969)
   H+ [extracellular] + Tyrosyl-Valyl-Methionine [extracellular] <=> H+ [cytosol] + Tyrosyl-Valyl-Methionine [cytosol]
   Genes: V3C99_005060

2796. Transport of ValArgGly, Extracellular (MAR10970)
   H+ [extracellular] + Valyl-Arginyl-Glycine [extracellular] <=> H+ [cytosol] + Valyl-Arginyl-Glycine [cytosol]
   Genes: V3C99_005060

2797. Transport of ValHisAsn, Extracellular (MAR10971)
   H+ [extracellular] + Valyl-Histidyl-Asparagine [extracellular] <=> H+ [cytosol] + Valyl-Histidyl-Asparagine [cytosol]
   Genes: V3C99_005060

2798. Transport of ValLeuPhe, Extracellular (MAR10972)
   H+ [extracellular] + Valyl-Leucyl-Phenylalanine [extracellular] <=> H+ [cytosol] + Valyl-Leucyl-Phenylalanine [cytosol]
   Genes: V3C99_005060

2799. Transport of ValLysTyr, Extracellular (MAR10973)
   H+ [extracellular] + Valyl-Lysyl-Tyrosine [extracellular] <=> H+ [cytosol] + Valyl-Lysyl-Tyrosine [cytosol]
   Genes: V3C99_005060

2800. Transport of ValPheArg, Extracellular (MAR10974)
   H+ [extracellular] + Valyl-Phenylalanyl-Arginine [extracellular] <=> H+ [cytosol] + Valyl-Phenylalanyl-Arginine [cytosol]
   Genes: V3C99_005060

2801. Transport of ValProTrp, Extracellular (MAR10975)
   H+ [extracellular] + Valyl-Prolyl-Tryptophan [extracellular] <=> H+ [cytosol] + Valyl-Prolyl-Tryptophan [cytosol]
   Genes: V3C99_005060

2802. Transport of ValSerArg, Extracellular (MAR10976)
   H+ [extracellular] + Valyl-Seryl-Arginine [extracellular] <=> H+ [cytosol] + Valyl-Seryl-Arginine [cytosol]
   Genes: V3C99_005060

2803. Transport of ValTrpPhe, Extracellular (MAR10977)
   H+ [extracellular] + Valyl-Tryptophanyl-Phenylalanine [extracellular] <=> H+ [cytosol] + Valyl-Tryptophanyl-Phenylalanine [cytosol]
   Genes: V3C99_005060

2804. Transport of ValTrpVal, Extracellular (MAR10978)
   H+ [extracellular] + Valyl-Tryptophanyl-Valine [extracellular] <=> H+ [cytosol] + Valyl-Tryptophanyl-Valine [cytosol]
   Genes: V3C99_005060

2805. Transport of ValVal, Extracellular (MAR10979)
   H+ [extracellular] + Valyl-Valine [extracellular] <=> H+ [cytosol] + Valyl-Valine [cytosol]
   Genes: V3C99_005060

2806. Transport of TrpGlyAsp, Extracellular (MAR10980)
   H+ [extracellular] + Tryptophanyl-Glycyl-Aspartate [extracellular] <=> H+ [cytosol] + Tryptophanyl-Glycyl-Aspartate [cytosol]
   Genes: V3C99_005060

2807. Transport of 2-Palmitoylglycerophosphocholine (MAR11226)
   2-Palmitoylglycerophosphocholine [extracellular] <=> 2-Palmitoylglycerophosphocholine [cytosol]

2808. Transport of 1-Gamma-Linolenoyl-Cholesterol, Cholesterol-Ester (18:3, Delta 6, 9, 12) (MAR11227)
   1-Gamma-Linolenoyl-Cholesterol, Cholesterol-Ester (18:3, Delta 6, 9, 12) [extracellular] <=> 1-Gamma-Linolenoyl-Cholesterol, Cholesterol-Ester (18:3, Delta 6, 9, 12) [cytosol]

2809. Intracellular Transport of 1-Gamma-Linolenoyl-Cholesterol, Cholesterol-Ester (18:3, Delta 6, 9, 12) (MAR11282)
   1-Gamma-Linolenoyl-Cholesterol, Cholesterol-Ester (18:3, Delta 6, 9, 12) [cytosol] <=> 1-Gamma-Linolenoyl-Cholesterol, Cholesterol-Ester (18:3, Delta 6, 9, 12) [lysosome]

2810. Transport of 1-Gamma-Linolenoyl-Cholesterol, Cholesterol-Ester (18:2, Delta 9, 12) (MAR11228)
   1-Linoleoyl-Cholesterol, Cholesterol-Ester (18:2, Delta 9, 12) [extracellular] <=> 1-Linoleoyl-Cholesterol, Cholesterol-Ester (18:2, Delta 9, 12) [cytosol]

2811. Intracellular Transport of 1-Linoleoyl-Cholesterol, Cholesterol-Ester (18:2, Delta 9, 12) (MAR11283)
   1-Linoleoyl-Cholesterol, Cholesterol-Ester (18:2, Delta 9, 12) [cytosol] <=> 1-Linoleoyl-Cholesterol, Cholesterol-Ester (18:2, Delta 9, 12) [lysosome]

2812. Transport of 1-Vaccenoyl-Cholesterol, Cholesterol-Ester (18:1, Delta 11) (MAR11229)
   1-Vaccenoyl-Cholesterol, Cholesterol-Ester (18:1, Delta 11) [extracellular] <=> 1-Vaccenoyl-Cholesterol, Cholesterol-Ester (18:1, Delta 11) [cytosol]

2813. Intracellular Transport of 1-Vaccenoyl-Cholesterol, Cholesterol-Ester (18:1, Delta 11) (MAR11284)
   1-Vaccenoyl-Cholesterol, Cholesterol-Ester (18:1, Delta 11) [cytosol] <=> 1-Vaccenoyl-Cholesterol, Cholesterol-Ester (18:1, Delta 11) [lysosome]

2814. Transport of 1-Timnodnoyl-Cholesterol, Cholesterol-Ester (20:5, Delta 5, 8, 11, 14, 17) (MAR11230)
   1-Timnodnoyl-Cholesterol, Cholesterol-Ester (20:5, Delta 5,8,11,14,17) [extracellular] <=> 1-Timnodnoyl-Cholesterol, Cholesterol-Ester (20:5, Delta 5,8,11,14,17) [cytosol]

2815. Intracellular Transport of 1-Timnodnoyl-Cholesterol, Cholesterol-Ester (20:5, Delta 5, 8, 11, 14, 17) (MAR11285)
   1-Timnodnoyl-Cholesterol, Cholesterol-Ester (20:5, Delta 5,8,11,14,17) [cytosol] <=> 1-Timnodnoyl-Cholesterol, Cholesterol-Ester (20:5, Delta 5,8,11,14,17) [lysosome]

2816. Transport of Cholesteryl Arachidonate, Cholesterol-Ester (20:4, Delta 5, 8, 11, 14) (MAR11231)
   Cholesteryl Arachidonate, Cholesterol-Ester (20:4, Delta 5,8,11,14) [extracellular] <=> Cholesteryl Arachidonate, Cholesterol-Ester (20:4, Delta 5,8,11,14) [cytosol]

2817. Intracellular Transport of Cholesteryl Arachidonate, Cholesterol-Ester (20:4, Delta 5, 8, 11, 14) (MAR11286)
   Cholesteryl Arachidonate, Cholesterol-Ester (20:4, Delta 5,8,11,14) [cytosol] <=> Cholesteryl Arachidonate, Cholesterol-Ester (20:4, Delta 5,8,11,14) [lysosome]

2818. Transport of Cholesteryl Docosahexanoate, Cholesterol-Ester (22:6, Delta 4, 7, 10, 13, 16, 19) (MAR11232)
   Cholesteryl Docosahexanoate, Cholesterol-Ester (22:6, Delta 4,7,10,13,16,19) [extracellular] <=> Cholesteryl Docosahexanoate, Cholesterol-Ester (22:6, Delta 4,7,10,13,16,19) [cytosol]

2819. Intracellular Transport of Cholesteryl Docosahexanoate, Cholesterol-Ester (22:6, Delta 4, 7, 10, 13, 16, 19) (MAR11287)
   Cholesteryl Docosahexanoate, Cholesterol-Ester (22:6, Delta 4,7,10,13,16,19) [cytosol] <=> Cholesteryl Docosahexanoate, Cholesterol-Ester (22:6, Delta 4,7,10,13,16,19) [lysosome]

2820. Transport of 1-Docosatetraenoyglycerophosphoethanolamine (22:4, Delta 7, 10, 13, 16) (MAR11233)
   1-Docosatetraenoyglycerophosphoethanolamine (22:4, Delta 7, 10, 13, 16) [extracellular] <=> 1-Docosatetraenoyglycerophosphoethanolamine (22:4, Delta 7, 10, 13, 16) [cytosol]

2821. Transport of Lysopc A C26:1 (Delta 5) (MAR11234)
   Lysopc A C26:1 (Delta 5) [extracellular] <=> Lysopc A C26:1 (Delta 5) [cytosol]

2822. Transport of Lysopc A C28:1 (Delta 5) (MAR11235)
   Lysopc A C28:1 (Delta 5) [extracellular] <=> Lysopc A C28:1 (Delta 5) [cytosol]

2823. Transport of Lysopc A C28:0 (MAR11236)
   Lysopc A C28:0 [extracellular] <=> Lysopc A C28:0 [cytosol]

2824. Transport of 3-Hydroxy Butyryl Carnitine (MAR11237)
   3-Hydroxy Butyryl Carnitine [extracellular] <=> 3-Hydroxy Butyryl Carnitine [cytosol]
   Evidence: PMID 11489939, 17347912, 20157782

2825. Transport of 3-Hydroxydodecanoylcarnitine (MAR11238)
   3-Hydroxydodecanoylcarnitine [extracellular] <=> 3-Hydroxydodecanoylcarnitine [cytosol]
   Evidence: PMID 15535801

2826. Transport of 3-Hydroxydecanoylcarnitine (MAR11239)
   3-Hydroxydecanoylcarnitine [extracellular] <=> 3-Hydroxydecanoylcarnitine [cytosol]
   Evidence: PMID 19720082

2827. Transport of 3-Hydroxyhexadecenoylcarnitine (MAR11240)
   3-Hydroxyhexadecenoylcarnitine [extracellular] <=> 3-Hydroxyhexadecenoylcarnitine [cytosol]
   Evidence: PMID 19720082

2828. Transport of 3-Hydroxyhexadecanoylcarnitine (MAR11241)
   3-Hydroxyhexadecanoylcarnitine [extracellular] <=> 3-Hydroxyhexadecanoylcarnitine [cytosol]
   Evidence: PMID 19720082

2829. Transport of 3-Hydroxy-Isovaleryl Carnitine (MAR11242)
   3-Hydroxy-Isovaleryl Carnitine [extracellular] <=> 3-Hydroxy-Isovaleryl Carnitine [cytosol]
   Evidence: PMID 19720082

2830. Transport of 3-Hydroxyoctadecadienoylcarnitine (MAR11243)
   3-Hydroxyoctadecadienoylcarnitine [extracellular] <=> 3-Hydroxyoctadecadienoylcarnitine [cytosol]

2831. Transport of 3-Hydroxyoctadecanoyl Carnitine (MAR11244)
   3-Hydroxyoctadecanoyl Carnitine [extracellular] <=> 3-Hydroxyoctadecanoyl Carnitine [cytosol]
   Evidence: PMID 19720082

2832. Transport of 3-Hydroxy-Octadecenoyl Carnitine (MAR11245)
   3-Hydroxy-Octadecenoyl Carnitine [extracellular] <=> 3-Hydroxy-Octadecenoyl Carnitine [cytosol]
   Evidence: PMID 19720082

2833. Transport of 3-Hydroxy-Tetradecanoyl Carnitine (MAR11246)
   3-Hydroxy-Tetradecanoyl Carnitine [extracellular] <=> 3-Hydroxy-Tetradecanoyl Carnitine [cytosol]
   Evidence: PMID 20583174

2834. Transport of 3-Hydroxy Tetradecenoyl-7-Carnitine (MAR11247)
   3-Hydroxy Tetradecenoyl-7-Carnitine [extracellular] <=> 3-Hydroxy Tetradecenoyl-7-Carnitine [cytosol]
   Evidence: PMID 21281499

2835. Transport of 3-Hydroxy Trans7, 10-Hexadecadienoyl Carnitine (MAR11248)
   3-Hydroxy Trans7,10-Hexadecadienoyl Carnitine [extracellular] <=> 3-Hydroxy Trans7,10-Hexadecadienoyl Carnitine [cytosol]
   Evidence: PMID 21281499

2836. Transport of 3-Hydroxy Trans5, 8Tetradecadienoyl Carnitine (MAR11249)
   3-Hydroxy Trans5,8Tetradecadienoyl Carnitine [extracellular] <=> 3-Hydroxy Trans5,8Tetradecadienoyl Carnitine [cytosol]
   Evidence: PMID 21281499

2837. Transport of Decenoyl Carnitine (MAR11251)
   Decenoyl Carnitine [extracellular] <=> Decenoyl Carnitine [cytosol]
   Evidence: PMID 19720082

2838. Transport of Decanoyl Carnitine (MAR11252)
   Decanoyl Carnitine [extracellular] <=> Decanoyl Carnitine [cytosol]
   Evidence: PMID 19720082

2839. Transport of Sebacoyl Carnitine (MAR11253)
   Sebacoyl Carnitine [extracellular] <=> Sebacoyl Carnitine [cytosol]
   Evidence: PMID 3119938, 6959231

2840. Transport of Dodecanedioyl Carnitine (MAR11254)
   Dodecanedioyl Carnitine [extracellular] <=> Dodecanedioyl Carnitine [cytosol]
   Evidence: PMID 16146704

2841. Transport of Hexadecanedioic Acid Mono-L-Carnitine Ester (MAR11255)
   Hexadecanedioic Acid Mono-L-Carnitine Ester [extracellular] <=> Hexadecanedioic Acid Mono-L-Carnitine Ester [cytosol]
   Evidence: PMID 2064600

2842. Transport of Malonyl Carnitine (MAR11256)
   malonyl-carnitine [extracellular] <=> malonyl-carnitine [cytosol]
   Evidence: PMID 19720082

2843. Transport of Succinyl Carnitine (MAR11258)
   Succinyl Carnitine [extracellular] <=> Succinyl Carnitine [cytosol]
   Evidence: PMID 9266369

2844. Transport of Tiglyl Carnitine (MAR11259)
   Tiglyl Carnitine [extracellular] <=> Tiglyl Carnitine [cytosol]
   Evidence: PMID 20157782

2845. Transport of Glutaryl Carnitine (MAR11260)
   Glutaryl Carnitine [extracellular] <=> Glutaryl Carnitine [cytosol]
   Evidence: PMID 19720082

2846. Transport of Adipoyl Carnitine (MAR11262)
   Adipoyl Carnitine [extracellular] <=> Adipoyl Carnitine [cytosol]
   Evidence: PMID 19720082

2847. Transport of Octenoyl Carnitine (MAR11263)
   Octenoyl Carnitine [extracellular] <=> Octenoyl Carnitine [cytosol]
   Evidence: PMID 12828998

2848. Transport of Octanoyl Carnitine (MAR11264)
   L-octanoylcarnitine [extracellular] <=> L-octanoylcarnitine [cytosol]
   Evidence: PMID 19720082

2849. Transport of Suberyl Carnitine (MAR11265)
   Suberyl Carnitine [extracellular] <=> Suberyl Carnitine [cytosol]
   Evidence: PMID 6959231